# yjbC to spx operon

Organism: Bacillus subtilis 168
Source: SubtiWiki

Genes in order:
1. yjbC (BSU_11490): unknown
2. spx (BSU_11500): transcriptional regulator Spx

Repressed by: perR
Sigma factor: sigB, sigM, sigW, sigX
